IMP biosynthesis via de novo pathway in Streptococcus mutans serotype c (strain ATCC 700610 / UA159)

Class: Purine metabolism

Sub-pathway: 5-amino-1-(5-phospho-D-ribosyl)imidazole from N(2)-formyl-N(1)-(5-phospho-D-ribosyl)glycinamide
Step 2 of 2: Phosphoribosylformylglycinamidine cyclo-ligase, gene purM (SMU_34), UniProt Q8DWL1, EC 6.3.3.1
  2-formamido-N(1)-(5-O-phospho-beta-D-ribosyl)acetamidine + ATP = 5-amino-1-(5-phospho-beta-D-ribosyl)imidazole + ADP + phosphate + H(+) [RHEA:23032]
  Location: Cytoplasm
  Evidence for the pathway: by sequence model

Sub-pathway: 5-amino-1-(5-phospho-D-ribosyl)imidazole-4-carboxamide from 5-amino-1-(5-phospho-D-ribosyl)imidazole-4-carboxylate
Step 1 of 2: Phosphoribosylaminoimidazole-succinocarboxamide synthase, gene purC (SMU_29), UniProt Q8DWL6, EC 6.3.2.6
  5-amino-1-(5-phospho-D-ribosyl)imidazole-4-carboxylate + L-aspartate + ATP = (2S)-2-[5-amino-1-(5-phospho-beta-D-ribosyl)imidazole-4-carboxamido]succinate + ADP + phosphate + 2 H(+) [RHEA:22628]
  Evidence for the pathway: by sequence model
Step 2 of 2: Adenylosuccinate lyase, gene purB (SMU_59), UniProt P72478, EC 4.3.2.2
  N(6)-(1,2-dicarboxyethyl)-AMP => fumarate + AMP [RHEA:16853]
  (2S)-2-[5-amino-1-(5-phospho-beta-D-ribosyl)imidazole-4-carboxamido]succinate => 5-amino-1-(5-phospho-beta-D-ribosyl)imidazole-4-carboxamide + fumarate [RHEA:23920]
  Function: Catalyzes two reactions in de novo purine nucleotide biosynthesis. Catalyzes the breakdown of 5-aminoimidazole- (N-succinylocarboxamide) ribotide (SAICAR or 2-[5-amino-1-(5-phospho-beta-D-ribosyl)imidazole-4-carboxamido]succinate) to 5-aminoimidazole-4-carboxamide ribotide (AICAR or 5-amino-1-(5-phospho-beta-D-ribosyl)imidazole-4-carboxamide) and fumarate, and of adenylosuccinate (ADS or N(6)-(1,2-dicarboxyethyl)-AMP) to adenosine monophosphate (AMP) and fumarate.

Sub-pathway: 5-formamido-1-(5-phospho-D-ribosyl)imidazole-4-carboxamide from 5-amino-1-(5-phospho-D-ribosyl)imidazole-4-carboxamide (10-formyl THF route)
Step 1 of 1: Bifunctional purine biosynthesis protein PurH, gene purH (SMU_37), UniProt Q8DWK8, EC 2.1.2.3, 3.5.4.10
  (6R)-10-formyltetrahydrofolate + 5-amino-1-(5-phospho-beta-D-ribosyl)imidazole-4-carboxamide = 5-formamido-1-(5-phospho-D-ribosyl)imidazole-4-carboxamide + (6S)-5,6,7,8-tetrahydrofolate [RHEA:22192]
  IMP + H2O = 5-formamido-1-(5-phospho-D-ribosyl)imidazole-4-carboxamide [RHEA:18445]
  Evidence for the pathway: by sequence model

Sub-pathway: IMP from 5-formamido-1-(5-phospho-D-ribosyl)imidazole-4-carboxamide
Step 1 of 1: Bifunctional purine biosynthesis protein PurH, gene purH (SMU_37), UniProt Q8DWK8, EC 2.1.2.3, 3.5.4.10
  (6R)-10-formyltetrahydrofolate + 5-amino-1-(5-phospho-beta-D-ribosyl)imidazole-4-carboxamide = 5-formamido-1-(5-phospho-D-ribosyl)imidazole-4-carboxamide + (6S)-5,6,7,8-tetrahydrofolate [RHEA:22192]
  IMP + H2O = 5-formamido-1-(5-phospho-D-ribosyl)imidazole-4-carboxamide [RHEA:18445]
  Evidence for the pathway: by sequence model
